N3-decanoyl-N3-hydroxy-1,3-diaminopropane (cpd34994) in ModelSEED biochemistry

formula C13H29N2O2, charge 1, mass 245.384; SMILES CCCCCCCCCC(=O)N(O)CCC[NH3+]; InChIKey GBUKOJBEYSUIQV-UHFFFAOYSA-O

MetaCyc CPD-21013

Formed in:
- Decanoyl-CoA + N4-hydroxy-1-aminopropane <=> CoA + N3-decanoyl-N3-hydroxy-1,3-diaminopropane (rxn45326)
Consumed in:
- ATP + Citrate + N3-decanoyl-N3-hydroxy-1,3-diaminopropane <=> PPi + AMP + H+ + N1-citryl-N3-decanoyl-N3-hydroxy-1,3-diaminopropane (rxn48383)